Organism: Homo sapiens
Assembly: Heterotetramer

Components:
- PAFAH1B1 (Platelet-activating factor acetylhydrolase IB subunit beta, UniProt P43034), 2 copies
- PAFAH1B2 (Platelet-activating factor acetylhydrolase IB subunit alpha2, UniProt P68402), 1 copy
- PAFAH1B3 (Platelet-activating factor acetylhydrolase IB subunit alpha1, UniProt Q15102), 1 copy

Disease: Lissencephaly due to LIS1 mutation is a cerebral malformation with epilepsy characterized predominantly by posterior isolated lissencephaly with developmental delay, intellectual disability and epilepsy that usually evolves from West syndrome to Lennox-Gastaut syndrome. Additional features include muscular hypotonia, acquired microcephaly, failure to thrive and poor control of airways leading to aspiration pneumonia [MONDO:0011830].; Subcortical band heterotopia, a developmental brain abnormality characterized by atypical migration of neurons during cortical development [MONDO:0020491].; Miller-Dieker lissencephaly syndrome, a rare syndrome caused by deletion of genetic material in the short arm of chromosome 17. It is characterized by an abnormally smooth brain with fewer folds and grooves. It results in intellectual disability, developmental delay, seizures, spasticity, hypotonia, and feeding difficulties. Affected individuals have distinctive facial features that include a prominent forehead, midface hypoplasia, small, upturned nose, low-set ears, small jaw, and thick upper lip [MONDO:0009532]
EC: 3.1.1.47
Rhea reactions: RHEA:40479, RHEA:17777, RHEA:41704
Reactome: R-HSA-8848137
hu.MAP: huMAP3_02284.1, huMAP3_01909.1
Evidence: biological system reconstruction evidence based on inference from background scientific knowledge used in manual assertion (ECO:0005547)
References: PMID 10542206, PMID 36724953, PMID 15572112

Complex: Platelet-activating factor acetylhydrolase IB complex, alpha1-alpha2 variant
Complex Portal accession: CPX-10329
Also called: PAF-AH(I) complex; 1-alkyl-2-acetylglycerophosphocholine esterase complex

Catalyzes the hydrolysis of an acetyl ester at the sn-2 position of platelet-activating factor (PAF; 1-O-alkyl-2-acetyl-sn-glycero-3-phosphocholine) and its analogs and modulates the action of PAF. The exact substrate specificity of the enzyme is determined by the dimeric alpha subunits and is further modulated by the non-catalytic beta homodimer.

Properties: Each PAFAH1B1 homodimer binds symmetrically to both subunits of the catalytic dimer via the highly conserved top faces of the PAFAH1B1 beta propellers.

Gene Ontology: 1-alkyl-2-acetylglycerophosphocholine esterase complex (GO:0008247); 1-alkyl-2-acetylglycerophosphocholine esterase activity (GO:0003847); platelet activating factor catabolic process (GO:0062234); cytoplasm (GO:0005737)